A human disease entry

Pathogens:
Pantoea ananatis

Name of this disease: Pantoea ananatis infection
KEGG disease H01343
Category: Bacterial infectious disease

Pantoea ananatis, a gram-negative, motile rod belonging to the family Enterobacteriaceae, is known as an emerging phytopathogen infecting a wide range of important crop and forest plants, and has been reported as an occasional clinical isolate. It has been considered a presumptive and opportunistic human pathogen that associated with septicemia following penetrating trauma with plant material, nosocomial infections due to exposure to contaminated hospital materials, and secondary complications of preexisting illnesses.

Classification:
Human diseases in ICD-11 classification > 01 Certain infectious or parasitic diseases > Other bacterial diseases > 1C4Y  Other specified bacterial diseases
Genome-based classification of infectious diseases > Bacterial infections > Infections caused by enterobacteria

Cross-references:
ICD-11: 1C4Y

References:
De Maayer P et al. Complete genome sequence of clinical isolate Pantoea ananatis LMG 5342. J Bacteriol 194:1615-6 (2012) doi:10.1128/JB.06715-11
De Maayer P et al. Genome sequence of Pantoea ananatis LMG20103, the causative agent of Eucalyptus blight and dieback. J Bacteriol 192:2936-7 (2010) doi:10.1128/JB.00060-10
De Baere T et al. Bacteremic infection with Pantoea ananatis. J Clin Microbiol 42:4393-5 (2004) doi:10.1128/JCM.42.9.4393-4395.2004
